1-(1-Alkenyl)-sn-glycero-3-phosphate (cpd14505) in ModelSEED biochemistry

formula C5H8O6PR, charge -2, mass 197.0; SMILES */C=C\OC[C@@H](O)COP(=O)([O-])[O-]

Synonyms: 1-O-(1Z-alkenyl)-sn-glycero-3-phosphate; 1-O-(Z)-alk-1-enyl-sn-glycero-3-phosphate(2-)

KEGG C15646; ChEBI 77283

Formed in:
- H2O + 1-Alkenylglycerophosphoethanolamine <=> H+ + Aminoethanol + 1-(1-Alkenyl)-sn-glycero-3-phosphate (rxn07265, EC 3.1.4.39)
- H2O + 1-Alkenylglycerophosphocholine <=> H+ + Choline + 1-(1-Alkenyl)-sn-glycero-3-phosphate (rxn51408)
- H2O + N-acyl-1-O-(1Z-alkenyl)-sn-glycero-3-phosphoethanolamine <=> H+ + N-(Long-chain-acyl)ethanolamine + 1-(1-Alkenyl)-sn-glycero-3-phosphate (rxn53439)
Consumed in:
- Acyl-CoA + 1-(1-Alkenyl)-sn-glycero-3-phosphate <=> CoA + 2-Acyl-1-(1-alkenyl)-sn-glycero-3-phosphate (rxn07259, EC 2.3.1.-)
- 1-(1-Alkenyl)-sn-glycero-3-phosphate + an acyl-CoA <=> CoA + 1-O-(1Z-alkenyl)-2-acyl-sn-glycero-3-phosphate (rxn50482)
- H2O + 1-(1-Alkenyl)-sn-glycero-3-phosphate <=> Phosphate + 1-(1-Alkenyl)-sn-glycerol (rxn51415)